Automatic matches of the figure's words to Homo sapiens gene names (unchecked): LRP6, LRP5, APC, STAT3, CTNNB1, CCND1, LDHA

Caption: Role of WNT/beta-catenin signaling in gliomas. When the canonical WNT/β-catenin pathway is upregulated, binding of WNT to FZD leads to activation of DSH, which recruits the destruction complex to the plasma membrane. AXIN binds to the cytoplasmic tail of LRP5/6. WNT also binds LRP5/6. This initiates LRP phosphorylation and DSH-mediated FZD internalization. Activation of DSH leads to the inhibition of GSK-3β, which further reduces the phosphorylation and degradation of β-catenin. The β-catenin degradation complex AXIN/APC/GSK-3β is inactivated with the recruitment of AXIN to the plasma membrane. β-catenin phosphorylation is inhibited. Then, β-catenin accumulates into cytosol and translocates to the nucleus to bind the TCF–LEF co-transcription factors. This induces the canonical WNT-response gene transcription (c-Myc, cyclin D, PDK1, and MCT-1). The STAT3 signaling pathway upregulates the expression and transcriptional activity of β-catenin; in gliomas STAT3 is a tumor aggressiveness factor. In gliomas, overexpression of EGFR (a receptor tyrosine kinase: RTK) stimulates the PI3K/Akt pathway. PI3K/Akt signaling leads to the phosphorylation of GSK3β that leads to the nuclear translocation and stabilization of β-catenin. In the same way, the WNT/β-catenin pathway stimulates EGFR in gliomas. Akt signaling increases MMP-2 and MMP-9 activity, which induces the invasion of malignant cells into healthy brain near the glioma. Akt signaling induces HIF-1α (hypoxia-inducible factor-1 alpha), which stimulates PDK1. Overexpression of WNT/β-catenin also stimulates PDK1. PDK1 and Myc induce lactate dehydrogenase A (LDH-A), and cytosolic pyruvate is shunted into lactate through activation of LDH-A. Overexpression of MCT-1 exports lactate to the extracellular space. Lactate production activates angiogenesis. c-Myc-induced glutaminolysis supports mitochondrial integrity and the production of aspartate, and results in nucleotide biosynthesis. c-Myc and cyclin D stimulate the proliferation of gliomas.
Paper: Opposite Interplay Between the Canonical WNT/β-Catenin Pathway and PPAR Gamma: A Potential Therapeutic Target in Gliomas. Alexandre Vallée, et al. Neurosci Bull. 2018 Jun;34(3):573-588. PMC5960455, Fig. 1
Pathway figure: Role of WNT/beta-catenin signaling in gliomas
